Candidate Homo sapiens genes, from OCR of the figure and alias matching: CD4, ELL, TRADD, TRAF3, POLL, POLI, TEK, FADD, NEB, MAPT, MAK, LCN2, IFNG, HAL

Caption: Hierarchical clustering of HS biomarkers in the KEGG GO IL-17 signaling pathway. Genes which are positively regulated in HS are shown in green color. Gray color corresponds to genes with a diversified reported regulation.
Paper: Hidradenitis Suppurativa and Comorbid Disorder Biomarkers, Druggable Genes, New Drugs and Drug Repurposing—A Molecular Meta-Analysis. Viktor A. Zouboulis, et al. Pharmaceutics. 2022 Jan;14(1):44. PMC8779519, F3
Pathway figure: Hidradenitis Suppurativa and Comorbid Disorder Biomarkers, Druggable Genes, New Drugs and Drug Repurposing—A Molecular Meta-Analysis
